Regulon: YcnK regulon
Organism: Bacillus subtilis subsp. subtilis str. 168
Source: RegPrecise 3
Regulator type: Transcription factor
Regulation mode: repressor
Size: 3 genes in 1 operons
Method: comparative genomics reconstruction; positions are relative to the first gene's start codon
Biological process: Copper homeostasis
Effector: Copper ion, (Cu+)
Regulator family: DeoR
Regulator locus tag: BSU03960
Regulog: YcnK - Bacillales

Regulated operons:
Operon ycnK-ycnJ-ycnI
  Site: CACATTTT-(0)-CACATTTT at -90 (score 8.8)
  ycnK (BSU03960): Transcriptional regulator of copper import, DeoR family
  ycnJ (BSU03950): Putative copper import protein
  ycnI (BSU03940): Hypothetical Membrane Associated Protein
